tetraglyme
Homo sapiens, Comparative Toxicogenomics Database, MeSH C441631

Effects on cell and tissue processes:
- [[Polystyrenes results in increased abundance of Microplastics] which affects metabolic process] which results in decreased abundance of tetraglyme, in Liver, Epithelial Cells, Cell Line, Transformed (PMID 38065500)
